Ubiquitin E3 ligase (GLMN, FBXW8, SKP1A, RBX1)

Organism: Homo sapiens

Subunits:
F-box/WD repeat-containing protein 8 (FBXW8, UniProt Q8N3Y1). Substrate-recognition component of a Cul7-RING ubiquitin-protein ligase complex, which mediates the ubiquitination and subsequent proteasomal degradation of target proteins. The Cul7-RING(FBXW8) complex mediates ubiquitination and consequent degradation of GORASP1, acting as a component of the ubiquitin ligase pathway that regulates Golgi morphogenesis and dendrite patterning in brain (PubMed:21572988). Mediates ubiquitination and degradation of IRS1 in a mTOR-dependent manner: the Cul7-RING(FBXW8) complex recognizes and binds IRS1 previously phosphorylated by S6 kinase (RPS6KB1 or RPS6KB2) (PubMed:18498745). The Cul7-RING(FBXW8) complex also mediates ubiquitination of MAP4K1/HPK1: recognizes and binds autophosphorylated MAP4K1/HPK1, leading to its degradatation, thereby affecting cell proliferation and differentiation (PubMed:24362026). Associated component of the 3M complex, suggesting that it mediates some of 3M complex functions (PubMed:24793695).
Glomulin (GLMN, UniProt Q92990). Essential for normal development of the vasculature. May represent a naturally occurring ligand of the immunophilins FKBP59 and FKBP12. May function as an membrane anchoring protein. Isoform 1 may stimulate the p70S6K pathway. Isoform 2 may inhibit cell proliferation and increase IL2 production.
E3 ubiquitin-protein ligase RBX1 (RBX1, UniProt P62877), EC 6.3.2.-. E3 ubiquitin ligase component of multiple cullin-RING-based E3 ubiquitin-protein ligase complexes which mediate the ubiquitination and subsequent proteasomal degradation of target proteins, including proteins involved in cell cycle progression, signal transduction, transcription and transcription-coupled nucleotide excision repair. The functional specificity of the E3 ubiquitin-protein ligase complexes depends on the variable substrate recognition components. As a component of the CSA complex promotes the ubiquitination of ERCC6 resulting in proteasomal degradation. Through the RING-type zinc finger, seems to recruit the E2 ubiquitination enzyme, like CDC34, to the complex and brings it into close proximity to the substrate. Probably also stimulates CDC34 autoubiquitination. May be required for histone H3 and histone H4 ubiquitination in response to ultraviolet and for subsequent DNA repair. Promotes the neddylation of CUL1, CUL2, CUL4 and CUL4 via its interaction with UBE2M. Involved in the ubiquitination of KEAP1, ENC1 and KLHL41. In concert with ATF2 and CUL3, promotes degradation of KAT5 thereby attenuating its ability to acetylate and activate ATM.
S-phase kinase-associated protein 1 (SKP1, UniProt P63208). Essential component of the SCF (SKP1-CUL1-F-box protein) ubiquitin ligase complex, which mediates the ubiquitination of proteins involved in cell cycle progression, signal transduction and transcription. In the SCF complex, serves as an adapter that links the F-box protein to CUL1. The functional specificity of the SCF complex depends on the F-box protein as substrate recognition component. SCF(BTRC) and SCF(FBXW11) direct ubiquitination of CTNNB1 and participate in Wnt signaling. SCF(FBXW11) directs ubiquitination of phosphorylated NFKBIA. SCF(BTRC) directs ubiquitination of NFKBIB, NFKBIE, ATF4, SMAD3, SMAD4, CDC25A, FBXO5 and probably NFKB2. SCF(SKP2) directs ubiquitination of phosphorylated CDKN1B/p27kip and is involved in regulation of G1/S transition. SCF(SKP2) directs ubiquitination of ORC1, CDT1, RBL2, ELF4, CDKN1A, RAG2, FOXO1A, and probably MYC and TAL1. SCF(FBXW7) directs ubiquitination of cyclin E, NOTCH1 released notch intracellular domain (NICD), and probably PSEN1. SCF(FBXW2) directs ubiquitination of GCM1. SCF(FBXO32) directs ubiquitination of MYOD1. SCF(FBXO7) directs ubiquitination of BIRC2 and DLGAP5. SCF(FBXO33) directs ubiquitination of YBX1. SCF(FBXO11) directs ubiquitination of BCL6 and DTL but does not seem to direct ubiquitination of TP53. SCF(BTRC) mediates the ubiquitination of NFKBIA at 'Lys-21' and 'Lys-22'; the degradation frees the associated NFKB1-RELA dimer to translocate into the nucleus and to activate transcription. SCF(CCNF) directs ubiquitination of CCP110. SCF(FBXL3) and SCF(FBXL21) direct ubiquitination of CRY1 and CRY2. SCF(FBXO9) direct ubiquitination of TTI1 and TELO2. SCF(FBXO10) direct ubiquitination of BCL2.